Pathway: isopentenyl diphosphate biosynthesis via DXP pathway
Organism: Bacillus licheniformis (strain ATCC 14580 / DSM 13 / JCM 2505 / CCUG 7422 / NBRC 12200 / NCIMB 9375 / NCTC 10341 / NRRL NRS-1264 / Gibson 46)

Class: Isoprenoid biosynthesis

Sub-pathway: isopentenyl diphosphate from 1-deoxy-D-xylulose 5-phosphate
Step 1 of 6: 1-deoxy-D-xylulose 5-phosphate reductoisomerase, gene dxr (BLi01876), UniProt Q65JJ3, EC 1.1.1.267
  1-deoxy-D-xylulose 5-phosphate + NADPH + H(+) => 2-C-methyl-D-erythritol 4-phosphate + NADP(+) [RHEA:13717]
  Cofactors: Mg(2+), Mn(2+)
  Function: Catalyzes the NADPH-dependent rearrangement and reduction of 1-deoxy-D-xylulose-5-phosphate (DXP) to 2-C-methyl-D-erythritol 4-phosphate (MEP).
  Evidence for the pathway: by sequence model
Step 2 of 6: 2-C-methyl-D-erythritol 4-phosphate cytidylyltransferase, gene ispD (BLi00108), UniProt Q65PD2, EC 2.7.7.60
  2-C-methyl-D-erythritol 4-phosphate + CTP + H(+) = 4-CDP-2-C-methyl-D-erythritol + diphosphate [RHEA:13429]
  Function: Catalyzes the formation of 4-diphosphocytidyl-2-C-methyl-D-erythritol from CTP and 2-C-methyl-D-erythritol 4-phosphate (MEP).
  Evidence for the pathway: by sequence model
Step 3 of 6: 4-diphosphocytidyl-2-C-methyl-D-erythritol kinase, gene ispE (BLi00059), UniProt Q65PH5, EC 2.7.1.148
  4-CDP-2-C-methyl-D-erythritol + ATP = 4-CDP-2-C-methyl-D-erythritol 2-phosphate + ADP + H(+) [RHEA:18437]
  Function: Catalyzes the phosphorylation of the position 2 hydroxy group of 4-diphosphocytidyl-2C-methyl-D-erythritol.
  Evidence for the pathway: by sequence model
Step 4 of 6: 2-C-methyl-D-erythritol 2,4-cyclodiphosphate synthase, gene ispF (BLi00109), UniProt Q65PD1, EC 4.6.1.12
  4-CDP-2-C-methyl-D-erythritol 2-phosphate = 2-C-methyl-D-erythritol 2,4-cyclic diphosphate + CMP [RHEA:23864]
  Cofactors: a divalent metal cation
  Evidence for the pathway: by sequence model
Step 5 of 6: 4-hydroxy-3-methylbut-2-en-1-yl diphosphate synthase (flavodoxin), gene ispG (BLi02683), UniProt Q65HA9, EC 1.17.7.3
  (2E)-4-hydroxy-3-methylbut-2-enyl diphosphate + oxidized [flavodoxin] + H2O + 2 H(+) = 2-C-methyl-D-erythritol 2,4-cyclic diphosphate + reduced [flavodoxin] [RHEA:43604]
  Cofactors: [4Fe-4S] cluster
  Evidence for the pathway: by sequence model
Step 6 of 6: 4-hydroxy-3-methylbut-2-enyl diphosphate reductase, gene ispH (BLi02695), UniProt Q65H97, EC 1.17.7.4
  isopentenyl diphosphate + 2 oxidized [2Fe-2S]-[ferredoxin] + H2O = (2E)-4-hydroxy-3-methylbut-2-enyl diphosphate + 2 reduced [2Fe-2S]-[ferredoxin] + 2 H(+) [RHEA:24488]
  dimethylallyl diphosphate + 2 oxidized [2Fe-2S]-[ferredoxin] + H2O = (2E)-4-hydroxy-3-methylbut-2-enyl diphosphate + 2 reduced [2Fe-2S]-[ferredoxin] + 2 H(+) [RHEA:24825]
  Cofactors: [4Fe-4S] cluster
  Evidence for the pathway: by sequence model
